Organism: Escherichia coli K-12
Assembly: Heterodimer

Components:
1. glutathione (CHEBI:16856), 1 copy
2. di-mu-sulfido-diiron(2+) (CHEBI:33737), 1 copy
3. bolA (DNA-binding transcriptional regulator BolA, UniProt P0ABE2), 1 copy
4. grxD (Glutaredoxin 4, UniProt P0AC69), 1 copy

Evidence: physical interaction evidence used in manual assertion (ECO:0000353); intact:EBI-25646939
References: PMID 32910989, PMID 27951647

Complex: bolA-grxD iron-sulfur cluster assembly complex
Complex Portal accession: CPX-5898
Also called: bolA-grx4 complex; bolA-grxD Fe-S cluster assembly complex

Reversibly bind Fe-S clusters and appear to play a role in Fe-S cluster assembly and trafficking, and in transferring an intact Fe-S cluster to an apo acceptor protein.

Properties: [2Fe-2S]-bridged heterocomplex with grxD providing two Cys ligands from the Cys-Gly-Phe-Ser (CGSF) active site and one glutathione molecule. bolA provides an invariant His which serves as a cluster ligand.

Gene Ontology: iron-sulfur cluster assembly complex (GO:1990229); iron-sulfur cluster assembly (GO:0016226); cell redox homeostasis (GO:0045454); cellular iron ion homeostasis (GO:0006879)